Relations of Homo sapiens PSMB3 in Comparative Toxicogenomics Database, through Pathway Commons
This database curates links between chemicals and genes. Its gene-to-gene pairs are inferred by rule, often only because both genes are linked to the same chemical, so the cited papers may not show a direct effect.

PSMB3 has its expression controlled by EGF.
PSMB3 has its state changed by AQP7 [PMID 11972053, 32406909]; AQP9 [PMID 11972053, 19341753, 32406909]; AS3MT [PMID 28537708, 32406909]; CTSL [PMID 23968587, 32406909]; GSTO1 [PMID 16930657, 32406909]; PNP [PMID 12928150, 19248796, 32406909]; SLCO1B1 [PMID 16479312, 32406909].
PSMB3 is affected by (-)-epigallocatechin 3-gallate [PMID 31195006]; Arsenic Trioxide [PMID 25258189, 29633893]; Bisphenol B [PMID 34186270]; Lactic Acid [PMID 30851411]; N-benzyloxycarbonyl-L-leucyl-L-leucyl-L-leucinal [PMID 31806706]; Vitamin E [PMID 19244175]; aristolochic acid A [PMID 33212167]; arsenite(3-) [PMID 32406909]; bisphenol A [PMID 26982218, 29275510, 34186270]; cadmium atom [PMID 35301059]; chloropicrin [PMID 26352163]; copper(II) chloride [PMID 17211630]; copper(II) sulfate [PMID 19549813]; cyclosporin A [PMID 25562108, 27989131]; diuron [PMID 35967413]; doxorubicin [PMID 17346995, 29803840]; hydralazine [PMID 17183730]; ivermectin [PMID 32959892]; menadione [PMID 20044591]; microcystin RR [PMID 19111056]; polycyclic arene [PMID 22579512]; pyrimidifen [PMID 33512557]; rotenone [PMID 33512557]; sodium arsenite [PMID 28595984, 29361514, 34032870]; stattic [PMID 24627483].
PSMB3 is affected by testosterone [PMID 33359661]; valproic acid [PMID 17183730].
PSMB3 is in a complex with G3BP1.